SPANXA1 (Homo sapiens): relations recorded in Comparative Toxicogenomics Database

SPANXA1 is affected by 5-aza-2'-deoxycytidine [PMID 21856257]; benzo[a]pyrene [PMID 21871943]; butanal [PMID 26079696]; copper(II) oxide [PMID 22077320]; copper(II) sulfate [PMID 19549813]; indometacin [PMID 16984733]; methylisothiazolinone [PMID 31629900]; propanal [PMID 26079696]; silicon dioxide [PMID 25895662].